pirinixic acid
Scophthalmus maximus, Comparative Toxicogenomics Database, MeSH C006253

Pirinixic acid results in increased expression of mRNA:
- PRDX5 (PMID 23517768)
